NCBP1: innate immunity interactions
Curated in InnateDB. Organism: Homo sapiens.

- BMI1 physically associates with NCBP1 (physical association). coimmunoprecipitation, epithelial cell, prostate gland, PMID 24457600